Increase, DNA damage leads to Activation of Tumor Protein 53
Key event relationship 2595, AOP-Wiki
Upstream event: Increase, DNA damage
Downstream event: Activation of Tumor Protein 53

Part of:
- Ionizing radiation-induced DNA damage leads to microcephaly via apoptosis and premature cell differentiation (AOP 441)